MNXR175944: hydrazine hydrolase

Reaction: nitric oxide + a reduced two electron carrier + NH4(+) = hydrazine + Acceptor + H2O
Not balanced or not checked.
Compounds:
- nitric oxide (MNXM1107902; chebi:16480), NO, charge 0, SMILES [N]=O
- a reduced two electron carrier (MNXM36; metacycM:Donor-H2), H4*, charge 0, SMILES [H][*]([H])([H])[H]
- NH4(+) (MNXM729302; chebi:28938), H4N, charge 1, SMILES [H][N+]([H])([H])[H]
- hydrazine (MNXM728383; chebi:15571), H4N2, charge 0, SMILES [H]N([H])N([H])[H]
- Acceptor (MNXM8975; keggC:C00028)
- H2O (WATER; mnx:WATER), H2O, charge 0, SMILES [H]O[H]

The same reaction in each source database:
- ModelSEED rxn21460 (hydrazine hydrolase; RXN-11175.c): NH3 + NO + Donor-H2 = H2O + Hydrazine + Acceptor
